Caption: The network consists of plastidic and cytosolic glycolysis and pentose phosphate pathway. The acetate imported (v69) can be metabolized through acetyl CoA synthetase (v17), cytosolic citrate synthase (v70) and plastidic acetyl CoA synthetase/acetate kinase (v68). Possible pathway for plastidic gluconeogenesis (-.-). Biomass fluxes are represented by (—). Metabolite abbreviations: G6P: glucose-6-phosphate, F6P: fructose-6-phosphate, T3P: Dihydroxyacetone phosphate and 3-phosphoglycerate, P5P: Pentose Phosphates: Ribulose-5-phosphate, Xylulose-5-phosphate, AcCoA: Acetyl-coA, PEP: phosphoenol pyruvate, Pyr: pyruvate, CIT: Citrate, ICT: isocitrate, AKG: alpha-ketoglutarate, SUC: succinate, MAL: Malate, OAA: oxaloacetate, GOX: glyoxylate, E4P: erythrose-4-phosphate, S7P:sedoheptulose-7-phosphate.
Paper: Metabolic flux analysis of heterotrophic growth in Chlamydomonas reinhardtii. Nanette R. Boyle, et al. PLoS One. 2017;12(5):e0177292. PMC5443493, F2
Pathway figure: Metabolic flux analysis of heterotrophic growth in Chlamydomonas reinhardtii
